ferrostatin-1
Danio rerio, Comparative Toxicogenomics Database, MeSH C573944

Interactions in context:
- ferrostatin-1 inhibits the reaction [RSL3 compound results in decreased expression of GPX4A mRNA] (PMID 38081571)
- ferrostatin-1 inhibits the reaction [RSL3 compound results in decreased expression of GPX4B mRNA] (PMID 38081571)
- ferrostatin-1 inhibits the reaction [RSL3 compound results in increased expression of IL6 mRNA] (PMID 38081571)
- ferrostatin-1 inhibits the reaction [RSL3 compound results in decreased expression of KEAP1A mRNA] (PMID 38081571)
- ferrostatin-1 promotes the reaction [RSL3 compound results in increased expression of NFE2L2A mRNA] (PMID 38081571)
- ferrostatin-1 inhibits the reaction [RSL3 compound results in increased expression of RELA mRNA] (PMID 38081571)

Effects on cell and tissue processes:
- ferrostatin-1 inhibits the reaction [RSL3 compound results in decreased glutathione peroxidase activity], in Embryo, Nonmammalian (PMID 38081571)
- ferrostatin-1 inhibits the reaction [RSL3 compound results in decreased glutathione peroxidase activity], in Liver (PMID 38081571)
- ferrostatin-1 inhibits the reaction [[RSL3 compound results in increased iron ion homeostasis] which results in increased abundance of Iron], in Liver (PMID 38081571)
- ferrostatin-1 inhibits the reaction [RSL3 compound results in decreased larval development], in Embryo, Nonmammalian (PMID 38081571)
- ferrostatin-1 inhibits the reaction [[RSL3 compound results in increased lipid oxidation] which results in increased abundance of Lipid Peroxides], in Liver (PMID 38081571)
- ferrostatin-1 inhibits the reaction [[RSL3 compound results in increased lipid oxidation] which results in increased abundance of Malondialdehyde], in Embryo, Nonmammalian (PMID 38081571)
- ferrostatin-1 inhibits the reaction [[RSL3 compound results in increased lipid oxidation] which results in increased abundance of Malondialdehyde], in Liver (PMID 38081571)
- ferrostatin-1 inhibits the reaction [RSL3 compound results in decreased mitochondrion organization], in Embryo, Nonmammalian, Liver, Mitochondria (PMID 38081571)
- ferrostatin-1 inhibits the reaction [RSL3 compound results in decreased mitochondrion organization], in Liver, Mitochondria (PMID 38081571)
- ferrostatin-1 inhibits the reaction [[RSL3 compound results in increased reactive oxygen species metabolic process] which results in increased abundance of Reactive Oxygen Species], in Embryo, Nonmammalian (PMID 38081571)
- ferrostatin-1 inhibits the reaction [RSL3 compound affects regulation of mitochondrial membrane potential], in Embryo, Nonmammalian, Liver, Mitochondria (PMID 38081571)
